MNXR149884: n-alkanal:NADP+ 2-oxidoreductase

Reaction: NADP(+) + n-Alkanal = Alk-2-enal + NADPH
Not balanced or not checked.
Compounds:
- NADP(+) (MNXM5; chebi:58349), C21H25N7O17P3, charge -3, SMILES NC(=O)C1=CC=C[N+]([C@@H]2O[C@H](COP(=O)([O-])OP(=O)([O-])OC[C@H]3O[C@@H](N4C=NC5=C4N=CN=C5N)[C@H](OP(=O)([O-])[O-])[C@@H]3O)[C@@H](O)[C@H]2O)=C1
- n-Alkanal (MNXM726977; seedM:cpd14502)
- Alk-2-enal (MNXM729147; seedM:cpd14503)
- NADPH (MNXM738702; chebi:57783), C21H26N7O17P3, charge -4, SMILES NC(=O)C1=CN([C@@H]2O[C@H](COP(=O)([O-])OP(=O)([O-])OC[C@H]3O[C@@H](N4C=NC5=C4N=CN=C5N)[C@H](OP(=O)([O-])[O-])[C@@H]3O)[C@@H](O)[C@H]2O)C=CC1
EC numbers: 1.3.1.102 (2-alkenal reductase (NADP(+))); 1.3.1.74 (2-alkenal reductase [NAD(P)(+)])

The same reaction in each source database:
- ModelSEED rxn07247 (n-alkanal:NADP+ 2-oxidoreductase; R07350): NADP + n-Alkanal = NADPH + H+ + Alk-2-enal
